HEXA (hexosaminidase A (alpha polypeptide))
Signalling relations curated in SPIKE. Organism: Homo sapiens.

- Interacts with: ABL1 [PMID 17474147]; USP22 (IP) [PMID 16169070]; H2AX (IP) [PMID 20000738]; CRK [PMID 17474147]; FYN [PMID 17474147]; GM2A (IP) [PMID 16189514]